Pathway: tetrahydrofolylpolyglutamate biosynthesis
Organism: Haloferax volcanii (strain ATCC 29605 / DSM 3757 / JCM 8879 / NBRC 14742 / NCIMB 2012 / VKM B-1768 / DS2) (Halobacterium volcanii)

Class: Cofactor biosynthesis

Member: Probable bifunctional folylpolyglutamate synthase/dihydropteroate synthase, gene folCP (HVO_1088), UniProt D4GW05, EC 6.3.2.17, 2.5.1.15
  (6S)-5,6,7,8-tetrahydrofolyl-(gamma-L-Glu)(n) + L-glutamate + ATP = (6S)-5,6,7,8-tetrahydrofolyl-(gamma-L-Glu)(n+1) + ADP + phosphate + H(+) [RHEA:10580]
  (7,8-dihydropterin-6-yl)methyl diphosphate + 4-aminobenzoate = 7,8-dihydropteroate + diphosphate [RHEA:19949]
  Cofactors: Mg(2+)
  Function: Can complement an H.volcanii mutant strain that is thymidine auxotroph because it lacks the two dihydrofolate reductase genes encoded by hdrA and hdrB.
